cholinergic muscarinic 7tm a
Organism: Homo sapiens
Source: HPMR, functional category of intercellular communication
Parent category: receptor

Members (5):
- CHRM1, CHRM2, CHRM3, CHRM4, CHRM5